A human gene variant entry

Variations:
mutations; OmimVar: 603652

Networks:
IgSF CAM signaling (nt06546)

Diseases:
Focal segmental glomerulosclerosis (H00626)

Name of this variant: TRPC6 gain-of-function mutation
KEGG variant 7225v1, Homo sapiens
Type: Gain of function
Gene: TRPC6  short transient receptor potential channel 6 isoform 1

References:
Winn MP et al. A mutation in the TRPC6 cation channel causes familial focal segmental glomerulosclerosis. Science 308:1801-4 (2005) PMID:15879175
